Pathway: D-alanine degradation
Organism: Escherichia coli O81 (strain ED1a)

Class: Amino-acid degradation

Sub-pathway: NH(3) and pyruvate from D-alanine
Step 1 of 1: D-amino acid dehydrogenase, gene dadA (ECED1_1331), UniProt B7MTW7, EC 1.4.99.-
  a D-alpha-amino acid + A + H2O = a 2-oxocarboxylate + AH2 + NH4(+) [RHEA:18125]
  Cofactors: FAD
